MNXR102801: Phosphatidylinositol 4-phosphate phospholipase C (C18:1,C18:2)

Reaction: 1D-myo-inositol 1,4-bisphosphate + Diacylglycerol (homo sapiens, C18:1, C18:2) = 1-Phosphatidyl-1D-myo-inositol 4-phosphate (homo sapiens, C18:1, C18:2) + H2O
Not balanced or not checked.
Compounds:
- 1D-myo-inositol 1,4-bisphosphate (MNXM1103941; chebi:58282), C6H10O12P2, charge -4, SMILES O=P([O-])([O-])O[C@H]1[C@H](O)[C@@H](O)[C@H](OP(=O)([O-])[O-])[C@@H](O)[C@H]1O
- Diacylglycerol (homo sapiens, C18:1, C18:2) (MNXM145897; biggM:dag_hs_18_1_18_2)
- 1-Phosphatidyl-1D-myo-inositol 4-phosphate (homo sapiens, C18:1, C18:2) (MNXM146437; biggM:pail4p_hs_18_1_18_2)
- H2O (WATER; mnx:WATER), H2O, charge 0, SMILES [H]O[H]

The same reaction in each source database:
- BiGG PI4PLC_18_1_18_2 (Phosphatidylinositol 4-phosphate phospholipase C (C18:1,C18:2)): H+ + 1D-myo-Inositol 1,4-bisphosphate + Diacylglycerol (homo sapiens, C18:1, C18:2) = H2O H2O + 1-Phosphatidyl-1D-myo-inositol 4-phosphate (homo sapiens, C18:1, C18:2)
